Reaction: 1-octadec-9-enoyl-sn-glycerol 3-phosphate (MNXM145555) + palmitoyl-[acyl-carrier protein] (MNXM728536) = 1-(9Z)-octadecenoyl,2-hexadecanoyl-sn-glycerol 3-phosphate (MNXM145698) + acyl carrier protein
Not balanced or not checked.
Compounds:
- 1-octadec-9-enoyl-sn-glycerol 3-phosphate (MNXM145555; biggM:1odec9eg3p)
- palmitoyl-[acyl-carrier protein] (MNXM728536; chebi:5697), C16H31OS*, charge 0, SMILES [*]SC(=O)CCCCCCCCCCCCCCC
- 1-(9Z)-octadecenoyl,2-hexadecanoyl-sn-glycerol 3-phosphate (MNXM145698; biggM:pa1819Z160)
- acyl carrier protein (named as in the source reaction)

The same reaction in each source database:
- BiGG: Acyl carrier protein + 1-(9Z)-octadecenoyl,2-hexadecanoyl-sn-glycerol 3-phosphate = 1-octadec-9-enoyl-sn-glycerol 3-phosphate + Palmitoyl-ACP (n-C16:0ACP)
- BiGG: Acyl carrier protein + 1-(9Z)-octadecenoyl,2-hexadecanoyl-sn-glycerol 3-phosphate = Palmitoyl-ACP (n-C16:0ACP) + 1-octadec-9-enoyl-sn-glycerol 3-phosphate

Names: 1-octadec-9-enoyl-sn-glycerol 3-phosphateO-acyltransferase (n-C16:0) (ACP substrate); 1-9-Octadecenoyl-sn-glycerol-3-phosphate O-acyltransferase (16:0) (ACP Substrate)

Source identifiers: BiGG AGPAT1819Z160h, BiGG AGPATACP_OLE_PALM
MetaNetX MNXR95570
